A lipid-related gene of Danio rerio (LIPID MAPS Proteome Database).

GO function: sialyltransferase activity (IEA)
GO process: protein glycosylation (IEA)
GO component: integral component of Golgi membrane (IEA)
Domains: Glycosyl transferase, family 29; Sialyltransferase

This is st3gal3b, ST3 beta-galactoside alpha-2,3-sialyltransferase 3b (Danio rerio).